Reaction: UDP-2-acetamido-4-amino-2,4,6-trideoxy-alpha-D-glucose + D-Alanine <=> UDP-2-acetamido-4-(D-alanylamino)-2,4,6-trideoxy-alpha-D-glucopyranose + H2O
KEGG reaction R12557

Equation
UDP-2-acetamido-4-amino-2,4,6-trideoxy-alpha-D-glucose + D-Alanine <=> UDP-2-acetamido-4-(D-alanylamino)-2,4,6-trideoxy-alpha-D-glucopyranose + H2O

Compounds
H2O (C00001, H2O)
D-Alanine (C00133, C3H7NO2)
UDP-2-acetamido-4-amino-2,4,6-trideoxy-alpha-D-glucose (C04630, C17H28N4O15P2)
UDP-2-acetamido-4-(D-alanylamino)-2,4,6-trideoxy-alpha-D-glucopyranose (C22247, C20H33N5O16P2)

Substrate-product pairs
UDP-2-acetamido-4-amino-2,4,6-trideoxy-alpha-D-glucose / UDP-2-acetamido-4-(D-alanylamino)-2,4,6-trideoxy-alpha-D-glucopyranose (RC00166)

Pathways
Biosynthesis of various nucleotide sugars (map00541)
Metabolic pathways (map01100)
Biosynthesis of nucleotide sugars (map01250)

Orthologs
UDP-N-acetylbacillosamine alanyltransferase (lea3, K24303)

Comment
alanyltransferase

References
Li X et al. Structural and genetic characterization of the O-antigen of Escherichia coli O161 containing a derivative of a higher acidic diamino sugar, legionaminic acid. Carbohydr Res 345:1581-7 (2010) PMID:20510395
